Organism: Homo sapiens

Ligands in cell-cell communication lists:
- SLURP1 (Secreted Ly-6/uPAR-related protein 1): listed by CellChatDB (via LIANA), CellChatDB v2, Cellinker (via LIANA), LIANA consensus, NicheNet v2, OmniPath ligrecextra; SLURP signalling; secreted signaling; KEGG: hsa04080; PMID 29192197
- SLURP2 (Secreted Ly-6/uPAR domain-containing protein 2): listed by CellChatDB (via LIANA), CellChatDB v2, OmniPath ligrecextra; SLURP signalling; secreted signaling; KEGG: hsa04080
- Acetylcholine: listed by MEBOCOST, MetaLinksDB; metabolite receptor; metabolite activation
- Ach (made or released through CHAT+SLC18A3): listed by NeuronChatDB; Neurotransmitter
- CELSR1 (Cadherin EGF LAG seven-pass G-type receptor 1): listed by NicheNet v1; predicted

Receptor: CHRNA9
Protein name: Neuronal acetylcholine receptor subunit alpha-9